Organism: Homo sapiens

Ligands in cell-cell communication lists:
1. SPARC (SPARC): listed by OmniPath ligrecextra; inhibition; PMID 1311092, 9692901

Receptor: PDGFA
Protein name: Platelet-derived growth factor subunit A